Reaction: Glycerone phosphate + L-Aspartate 4-semialdehyde <-> 2-Amino-4,5-dihydroxy-6-one-heptanoate-7-phosphate (SABIO-RK)

Streptomyces griseus: Aldehyde-lyases (EC 4.1.2), griI (A0JC77). Source: Novel benzene ring biosynthesis from C(3) and C(4) primary metabolites by two enzymes (PMID 17003031).
  - L-Aspartate 4-semialdehyde + Glycerone phosphate => 2-Amino-4,5-dihydroxy-6-one-heptanoate-7-phosphate; recombinant; pH 7.2, 30 °C; Km(L-Aspartate 4-semialdehyde) 5.6e-06 ± 1.5e-06 M, concentration(L-Aspartate 4-semialdehyde) 2e-05 to 0.0002 M, concentration(Glycerone phosphate) 5e-05 to 0.0002 M, Km(Glycerone phosphate) 0.00014 ± 9e-06 M, kcat 0.2 ± 0.01 s^-1, concentration(unknown compound) 1.6e-07 M